# ACSM4, acyl-CoA synthetase medium-chain family member 4 (Homo sapiens)

Lipid-related gene in the LIPID MAPS Proteome Database (LMP006754). Gene ID 341392. UniProt P0C7M7.

Synonyms: -
Alternate names: acyl-coenzyme A synthetase ACSM4, mitochondrial
Map Location: 12p13.31
EC Number: 6.2.1.2
Catalytic Activity: ATP + a carboxylate + CoA = AMP + diphosphate + an acyl-CoA.
Cofactor: Name=Mg(2+); Xref=ChEBI
Function: Has medium-chain fatty acid:CoA ligase activity with broad substrate specificity (in vitro). Acts on acids from C(4) to C(11) and on the corresponding 3-hydroxy- and 2,3- or 3,4- unsaturated acids (in vitro) (By similarity).
Similarity: Belongs to the ATP-dependent AMP-binding enzyme family.
Subcellular Location: Mitochondrion matrix .
KEGG pathways: Metabolic pathways
BioCyc pathways: gamma-linolenate biosynthesis II (animals)
Reactome pathways: Conjugation of salicylate with glycine; Phase II conjugation
GO function: ATP binding (IEA); butyrate-CoA ligase activity (IEA); fatty-acyl-CoA synthase activity (IEA); metal ion binding (IEA)
GO process: acyl-CoA metabolic process (IEA); fatty acid metabolic process (IEA)
GO component: mitochondrion (IEA)
Domains: AMP-binding enzyme C-terminal domain; AMP-binding, conserved site; AMP-dependent synthetase/ligase